microRNA: hsa-miR-4684-5p
Species: Homo sapiens
Database: miRTarBase
Content: experimentally tested microRNA to target interactions; genes are those of the organism named

Weak evidence from HITS-CLIP, PMID 19536157 (27):
NCKAP1, ALDOA, TRMT13, PPP1R8, KLC3, ZNF470, SLC35F2, SPC24, TMEM131L, MEOX2, ELOVL7, CRY2, PCYOX1L, DKK3, ARMC10, ACVRL1, MARK4, ZNF449, ENTPD7, GEN1, C22orf46P, FBXL20, PTGIS, ANK1, TMT1A,
HAUS3, MACC1

Weak evidence from HITS-CLIP, PMID 21572407 (18):
- AHSA2P (activator of HSP90 ATPase homolog 2, pseudogene)
- ANP32E (acidic nuclear phosphoprotein 32 family member E)
- AXL (AXL receptor tyrosine kinase)
- CDC6 (cell division cycle 6)
- CFAP97D1 (CFAP97 domain containing 1)
- CRIPT (CXXC repeat containing interactor of PDZ3 domain)
- GK5 (glycerol kinase 5)
- H6PD (hexose-6-phosphate dehydrogenase/glucose 1-dehydrogenase)
- LIX1L (limb and CNS expressed 1 like)
- MRPS14 (mitochondrial ribosomal protein S14)
- NUDT4 (nudix hydrolase 4)
- PDK3 (pyruvate dehydrogenase kinase 3)
- PPFIBP1 (PPFIB scaffold protein 1)
- SIRAL2 (SIR2 antiphage like 2)
- TIMM50 (translocase of inner mitochondrial membrane 50)
- TMEM170A (transmembrane protein 170A)
- TRA2B (transformer 2 beta homolog)
- XPNPEP3 (X-prolyl aminopeptidase 3)

Weak evidence from HITS-CLIP, PMID 23313552 (86):
MYO10, TARP, NOA1, PTPRF, USP6NL, CD300LG, DCAF16, SLC10A6, TMEM127, FAM241A, RBM28, DNA2, RSRC1, SOAT1, ZNF845, SAMD15, IFNLR1, FRRS1, APOC3, ANAPC16, AMD1, ZNF574, FOXJ3, MAGI3, OTUD7B,
C1GALT1, MYOM2, IREB2, KCNJ15, LRTOMT, TAF8, TVP23C, HHIP, CLN8, SLC5A5, ZNF528, RNF207, UBXN7, EMC10, NUP205, AHCY, ARSB, PHAX, ZNF394, ZNF552, MRO, ZNF70, EMP2, NUP155, TBC1D15,
SAR1B, CCDC80, XIAP, DCTN3, LAX1, ELAPOR1, NLRC3, BCAS4, ACAD8, TNPO3, PLAAT3, SMU1, FBXO25, STX6, ICOSLG, STOM, FAM234B, PM20D2, TIAL1, SPRING1, B4GALT7, ALG1, GLP2R, SCIMP, MON2,
ZSCAN22, GOLGA5, MYPN, TRIM45, SCUBE3, EXOSC6, ZNF708, TASOR, RDH13, CARD8, PRECSIT

Weak evidence from HITS-CLIP, PMID 23824327 (39):
PAK3, BLOC1S5, FAM151B, SP140L, ANGPTL7, L2HGDH, NOL9, SLC39A9, VPS8, SLCO5A1, ADD1, S1PR3, RAD51, TRIM10, MICA, WDR73, TOR1AIP2, ADAMTS18, NEBL, TM4SF20, PTPN3, SACK1F, RORB, SOWAHC, DHX36,
TBL2, HASPIN, SLC44A1, DHX33, ZNF878, SYT11, EPB41L3, PALM2AKAP2, TADA2A, LIMS4, FKBP9, COA4, FOSL2, LIMS3

Weak evidence from HITS-CLIP, PMID 24906430 (2):
ABCF3, MARCHF4

Weak evidence from HITS-CLIP, PMID 27418678 (1):
PTCHD1

Weak evidence from PAR-CLIP, PMID 20371350 (3):
- RAB22A (RAB22A, member RAS oncogene family)
- HNRNPA0 (heterogeneous nuclear ribonucleoprotein A0)
- HMGB2 (high mobility group box 2)

Weak evidence from PAR-CLIP, PMID 21572407 (7):
MAVS, NT5DC3, NUMB, PEX26, SH3RF2, TSLIG1, ZNF136

Weak evidence from PAR-CLIP, PMID 22012620 (7):
- ELP3 (elongator acetyltransferase complex subunit 3)
- LRIG2 (leucine rich repeats and immunoglobulin like domains 2)
- MAP10 (microtubule associated protein 10)
- PDZD8 (PDZ domain containing 8)
- PKIA (cAMP-dependent protein kinase inhibitor alpha)
- TBL1XR1 (TBL1X/Y related 1)
- TGIF1 (TGFB induced factor homeobox 1)

Weak evidence from PAR-CLIP, PMID 22100165 (2):
- AGO1 (argonaute RISC component 1)
- ZNF480 (zinc finger protein 480)

Weak evidence from PAR-CLIP, PMID 22291592 (3):
- RREB1 (ras responsive element binding protein 1)
- SEC63 (SEC63 protein translocation regulator)
- EPGN (epithelial mitogen)

Weak evidence from PAR-CLIP, PMID 23446348 (15):
ZNF460 S1PR2 BCKDK C18orf32 KPNA4 LSM14A PLA2G2C SMARCE1 OPN5 DNAJC24 USP9X EMC7 MAPKAPK5 EBNA1BP2 FHL2

Weak evidence from PAR-CLIP, PMID 23592263 (6):
AGBL5, FLYWCH2, GNB1L, RCSD1, STAT3, TAOK1

Weak evidence from PAR-CLIP, PMID 24398324 (1):
CREBBP

Weak evidence from PAR-CLIP, PMID 26701625 (4):
PRR14L, PSME3, UHMK1, ZNF747

Weak evidence from PAR-CLIP, PMID 27292025 (70):
- GRWD1 (glutamate rich WD repeat containing 1)
- PSD4 (pleckstrin and Sec7 domain containing 4)
- FAT3 (FAT atypical cadherin 3)
- RAP1A (RAP1A, member of RAS oncogene family)
- CENPA (centromere protein A)
- RIPPLY3 (ripply transcriptional repressor 3)
- CTH (cystathionine gamma-lyase)
- NUDCD2 (NudC domain containing 2)
- DPPA4 (developmental pluripotency associated 4)
- SAMD5 (sterile alpha motif domain containing 5)
- ZNF329 (zinc finger protein 329)
- FUS (FUS DNA/RNA binding protein)
- KIAA0513 (KIAA0513)
- PARVB (parvin beta)
- PGAP1 (post-GPI attachment to proteins inositol deacylase 1)
- ZMAT2 (zinc finger matrin-type 2)
- TRUB2 (TruB pseudouridine synthase family member 2)
- TPM3 (tropomyosin 3)
- C1GALT1C1 (C1GALT1 specific chaperone 1)
- ZBTB8A (zinc finger and BTB domain containing 8A)
- RBM48 (RNA binding motif protein 48)
- CGNL1 (cingulin like 1)
- TMEM250 (transmembrane protein 250)
- FBXL3 (F-box and leucine rich repeat protein 3)
- SLC27A1 (solute carrier family 27 member 1)
- IER5 (immediate early response 5)
- OTULIN (OTU deubiquitinase with linear linkage specificity)
- ARHGAP29 (Rho GTPase activating protein 29)
- ZNF442 (zinc finger protein 442)
- CHMP1B (charged multivesicular body protein 1B)
- ZNF124 (zinc finger protein 124)
- RPL12 (ribosomal protein L12)
- ZNF699 (zinc finger protein 699)
- RAB5B (RAB5B, member RAS oncogene family)
- RO60 (Ro60, Y RNA binding protein)
- SFXN1 (sideroflexin 1)
- PCCB (propionyl-CoA carboxylase subunit beta)
- ATP5MC3 (ATP synthase membrane subunit c locus 3)
- SLC48A1 (solute carrier family 48 member 1)
- TPGS1 (tubulin polyglutamylase complex subunit 1)
- ZKSCAN7 (zinc finger with KRAB and SCAN domains 7)
- NCBP3 (nuclear cap binding subunit 3)
- NCKIPSD (NCK interacting protein with SH3 domain)
- AGAP9 (ArfGAP with GTPase domain, ankyrin repeat and PH domain 9)
- HSD17B12 (hydroxysteroid 17-beta dehydrogenase 12)
- SRP19 (signal recognition particle 19)
- PON1 (paraoxonase 1)
- LZIC (leucine zipper and CTNNBIP1 domain containing)
- CEP43 (centrosomal protein 43)
- PTCD2 (pentatricopeptide repeat domain 2)
- ADA2 (adenosine deaminase 2)
- GRK4 (G protein-coupled receptor kinase 4)
- ATIC (5-aminoimidazole-4-carboxamide ribonucleotide formyltransferase/IMP cyclohydrolase)
- FKBP5 (FKBP prolyl isomerase 5)
- CLCC1 (chloride channel CLIC like 1)
- WDR76 (WD repeat domain 76)
- APOL6 (apolipoprotein L6)
- MED29 (mediator complex subunit 29)
- PTPRB (protein tyrosine phosphatase receptor type B)
- POU2F3 (POU class 2 homeobox 3)
- PROSER2 (proline and serine rich 2)
- RMDN1 (regulator of microtubule dynamics 1)
- RGS9BP (regulator of G protein signaling 9 binding protein)
- ARL5C (ARF like GTPase 5C)
- PROSER3 (proline and serine rich 3)
- QPCTL (glutaminyl-peptide cyclotransferase like)
- TMED4 (transmembrane p24 trafficking protein 4)
- CD3D (CD3 delta subunit of T-cell receptor complex)
- CC2D1B (coiled-coil and C2 domain containing 1B)
- GRSF1 (G-rich RNA sequence binding factor 1)
